L-leucine biosynthesis in Nostoc punctiforme (strain ATCC 29133 / PCC 73102)

Class: Amino-acid biosynthesis

Sub-pathway: L-leucine from 3-methyl-2-oxobutanoate
Step 2 of 4: 3-isopropylmalate dehydratase large subunit, gene leuC (Npun_F0162), UniProt B2J3M9, EC 4.2.1.33
  (2R,3S)-3-isopropylmalate = (2S)-2-isopropylmalate [RHEA:32287]
  Cofactors: [4Fe-4S] cluster
  Evidence for the pathway: by sequence model
